Kinetic measurements of one enzymatic reaction
Acinetobacter gerneri: Carboxylic ester hydrolases (EC 3.1.1). Source: Growth of Acinetobacter gerneri P7 on polyurethane and the purification and characterization of a polyurethanase enzyme (PMID 22228300).
  forward direction
Bacillus subtilis: Carboxylic ester hydrolases (EC 3.1.1).
  forward direction
Escherichia coli: Carboxylic ester hydrolases (EC 3.1.1), aes (P23872). Source: An esterase from Escherichia coli with a sequence similarity to hormone-sensitive lipase (PMID 9576853).
  forward direction; rate law Michaelis-Menten; recombinant; pH 7.1, 25 °C; Km(p-Nitrophenyl propionate) 0.0007 M, kcat/Km(p-Nitrophenyl propionate) 4.41e+04 M^-1 s^-1, kcat 30.9 s^-1
Escherichia coli: carboxylesterase (EC 3.1.1.1), bioH (P13001). Source: Integrating structure, bioinformatics, and enzymology to discover function: BioH, a new carboxylesterase from Escherichia coli (PMID 12732651).
  forward direction; rate law Michaelis-Menten; recombinant; pH 8, 37 °C; kcat 13.1 ± 1.2 s^-1, Km(p-Nitrophenyl propionate) 0.00035 ± 8e-05 M, kcat/Km(p-Nitrophenyl propionate) 3.74e+04 M^-1 s^-1
Escherichia coli: S-formylglutathione hydrolase (EC 3.1.2.12), yeiG (P33018). Source: Molecular basis of formaldehyde detoxification. Characterization of two S-formylglutathione hydrolases from Escherichia coli, FrmB and YeiG (PMID 16567800).
  forward direction; rate law Michaelis-Menten; recombinant; pH 8, 37 °C; Km(p-Nitrophenyl propionate) 0.00048 ± 3e-05 M, concentration(unknown compound) 0.002 to 0.01 mg/ml, kcat 0.37 ± 0.05 s^-1, kcat/Km(p-Nitrophenyl propionate) 760 M^-1 s^-1, concentration(p-Nitrophenyl propionate) 5e-06 to 0.0015 M, Vmax 1.183e-05 ± 1.667e-07 mol s^-1 g^-1
Escherichia coli: S-formylglutathione hydrolase (EC 3.1.2.12), frmB (P51025). Source: Molecular basis of formaldehyde detoxification. Characterization of two S-formylglutathione hydrolases from Escherichia coli, FrmB and YeiG (PMID 16567800).
  forward direction; rate law Michaelis-Menten; recombinant; pH 8, 37 °C; kcat/Km(p-Nitrophenyl propionate) 170 M^-1 s^-1, concentration(unknown compound) 0.002 to 0.01 mg/ml, Km(p-Nitrophenyl propionate) 0.00083 ± 4e-05 M, concentration(p-Nitrophenyl propionate) 5e-06 to 0.0015 M, Vmax 4.5e-06 ± 5e-07 mol s^-1 g^-1, kcat 0.14 ± 0.02 s^-1
Hirudo medicinalis: acetylcholinesterase (EC 3.1.1.7). Source: Solubilization, molecular forms, purification and substrate specificity of two acetylcholinesterases in the medicinal leech (Hirudo medicinalis) (PMID 7702560).
  forward direction; rate law Michaelis-Menten; pH 7.2, 25 °C; kcat 4.06 s^-1, Km(p-Nitrophenyl propionate) 0.00038 M, kcat/Km(p-Nitrophenyl propionate) 1.05e+04 M^-1 s^-1, Vmax 5.483e-05 mol s^-1 g^-1, concentration(p-Nitrophenyl propionate) 3e-06 to 0.0001 M
  forward direction; rate law Michaelis-Menten; pH 7.2, 25 °C; concentration(p-Nitrophenyl propionate) 3e-06 to 0.0001 M, Vmax 1.817e-05 mol s^-1 g^-1, kcat/Km(p-Nitrophenyl propionate) 640 M^-1 s^-1, Km(p-Nitrophenyl propionate) 0.0025 M, kcat 1.59 s^-1
Homo sapiens: carboxylesterase (EC 3.1.1.1).
  forward direction; rate law Michaelis-Menten; pH 7, 22 °C; concentration(p-Nitrophenyl propionate) 3.5e-05 M, Km(p-Nitrophenyl propionate) 9.4e-06 ± 2.3e-06 M
Lactobacillus casei: carboxylesterase (EC 3.1.1.1), Q8KT44. Source: Intracellular esterase from Lactobacillus casei LILA: nucleotide sequencing, purification, and characterization (PMID 12741535).
  forward direction; recombinant; pH 5.5, 25 °C; concentration(unknown compound) 0.00017 to 0.0022 mg/ml, concentration(p-Nitrophenyl propionate) 3.9e-06 to 0.004 M, Vmax 0.0015 mol s^-1 g^-1, Km(p-Nitrophenyl propionate) 0.00012 M, Vmax/Km(p-Nitrophenyl propionate) 12.5 l g^-1 s^-1
Lactobacillus casei: arylesterase (EC 3.1.1.2), Q7WZT5. Source: Nucleotide sequencing, purification, and biochemical properties of an arylesterase from Lactobacillus casei LILA (PMID 12939078).
  forward direction; recombinant; pH 7.5, 35 °C; concentration(unknown compound) 6.4e-05 to 0.003 mg/ml, Vmax/Km(p-Nitrophenyl propionate) 0.2333 l g^-1 s^-1, Vmax 0.0003333 mol s^-1 g^-1, Km(p-Nitrophenyl propionate) 0.0014 M, concentration(p-Nitrophenyl propionate) 3.9e-06 to 0.004 M
Lactobacillus helveticus: arylesterase (EC 3.1.1.2), estA (Q9LAH7). Source: Nucleotide sequencing, purification, and biochemical properties of an arylesterase from Lactobacillus casei LILA (PMID 12939078).
  forward direction; recombinant; pH 7.5, 30 °C; Km(p-Nitrophenyl propionate) 6.3e-05 M, Vmax/Km(p-Nitrophenyl propionate) 18.33 l g^-1 s^-1, concentration(p-Nitrophenyl propionate) 3.9e-06 to 0.004 M, concentration(unknown compound) 6.4e-05 to 0.003 mg/ml, Vmax 0.0012 mol s^-1 g^-1
Lactococcus lactis subsp. cremoris: carboxylesterase (EC 3.1.1.1), estA (A2RMI9). Source: Intracellular esterase from Lactobacillus casei LILA: nucleotide sequencing, purification, and characterization (PMID 12741535).
  forward direction; recombinant; pH 7.5, 30 °C; Vmax/Km(p-Nitrophenyl propionate) 1.55 l g^-1 s^-1, Vmax 0.001033 mol s^-1 g^-1, Km(p-Nitrophenyl propionate) 0.00067 M, concentration(p-Nitrophenyl propionate) 3.9e-06 to 0.004 M, concentration(unknown compound) 0.00017 to 0.0022 mg/ml
Ovis aries: aldehyde dehydrogenase (NAD+) (EC 1.2.1.3). Source: The effects of Mg2+ on certain steps in the mechanisms of the dehydrogenase and esterase reactions catalysed by sheep liver aldehyde dehydrogenase. Support for the view that dehydrogenase and esterase activities occur at the same site on the enzyme (PMID 3707531).
  forward direction; tissue liver; pH 7, 25 °C; Km(p-Nitrophenyl propionate) 1.3e-05 M
  forward direction; tissue liver
  forward direction; tissue liver; activated by NADH
  forward direction; tissue liver; activated by Mg2+, NADH
  forward direction; tissue liver; activated by NADH; pH 7, 25 °C; concentration(NADH) 0.00015 M, kcat 1.5 to 2.2 s^-1, Km(p-Nitrophenyl propionate) 0.00024 M
  forward direction; tissue liver; activated by Mg2+, NADH; pH 7, 25 °C; concentration(Mg2+) 0.0004 M, concentration(NADH) 0.00015 M, Km(p-Nitrophenyl propionate) 0.00043 M, kcat 5.5 to 7.5 s^-1
  forward direction; tissue liver; activated by NADH; pH 7, 25 °C; concentration(NADH) 0.00015 M, kcat 2.6 s^-1, concentration(p-Nitrophenyl propionate) 2e-05 to 0.001 M
  forward direction; tissue liver; activated by NADH, Mg2+; pH 7, 25 °C; concentration(p-Nitrophenyl propionate) 2e-05 to 0.001 M, concentration(Mg2+) 0 to 0.0004 M, kcat 8.6 s^-1, concentration(NADH) 0.00015 M
Pseudomonas chlororaphis: Carboxylic ester hydrolases (EC 3.1.1).
  forward direction
Pseudomonas chlororaphis: Carboxylic ester hydrolases (EC 3.1.1), pueB (Q9R9H2).
  forward direction
Pseudomonas fluorescens: Carboxylic ester hydrolases (EC 3.1.1), Q9LAB9.
  forward direction

Reaction: H2O + p-Nitrophenyl propionate <-> Propanoate + p-Nitrophenol (SABIO-RK)